Text mining of the figure suggests these Homo sapiens genes: OGDH, NAMPT, TFAM

Caption: Mechanism diagram of BYHWD. BYHWD improved energy metabolism dysfunction by regulating the SIRT1/AMPK signaling pathway, promoting glucose uptake and mitochondrial biogenesis, and enhancing glycolysis and TCA cycle capacity
Paper: Buyang Huanwu Decoction improves energy metabolism disorders after cerebral ischemia–reperfusion by regulating the SIRT1/AMPK signaling pathway to promote glycolysis and the tricarboxylic acid cycle. Zhongji Hu, et al. Chin Med. 2025;20(NA). PMC12232815, F8
Pathway figure: Mechanism diagram of BYHWD
